Pathway figure: Functional roles, cross-talk and clinical implications of m6A modification and circRNA in hepatocellular carcinoma
Paper: The functional roles, cross-talk and clinical implications of m6A modification and circRNA in hepatocellular carcinoma. Sha Qin, et al. Int J Biol Sci. 2021;17(12):3059-3079. PMC8375232, F4
Possible Homo sapiens genes, matched automatically to the figure's text: EIF3A, EIF4G2, YTHDF2
Possible Mus musculus genes, matched automatically to the figure's text: Eif3a, Eif4g2, Wo, te, Ythdf2

Caption: The functions of circRNA modified by m6A. (a) m6A regulated the stability of circRNA. The m6A modification site of circRNA could be recognized by “reader” YTHDF2. HRSP12 linked YTHDF2 to RNase P/MRP complex, therefore regulating circRNA degradation by YTHDF2-HRSP12-RNase P/MRP pathway. (b) m6A promoted the translation of circRNA in a cap-independent manner. m6A modification could be recognized by “reader” YTHDF3, which further recruited translation initiation factor (such as eIF4G2 and eIF3A) and ribosome to IRES for m6A-initiated circRNA translation process. (c) m6A facilitated circRNA to act as miRNA sponge. (d) m6A regulated the interaction between RBP and circRNA. (e) m6A recognized and participated the immunoreaction mediated by circRNA. Exogenous RNA (without m6A modification) activated RIG-I under the circumstance of K63-polyubiquitin, and then led to the activation of interferon production through anti-viral signaling pathway. While the endogenous circRNA (modified by m6A) could be recognized by YTHDF2 and then this endogenous circRNA was marked as “self” circRNA, thus blocking the activation of RIG-I.
